Candidate Homo sapiens genes, from OCR of the figure and alias matching: MAPK8, MAPK9, MAPK10, CRMP1, UTRN, DENR, DNM1L, DAPK2, H2AX, KRAS, HRAS, NRAS, TP53, TP63, TP73, PTPN11

Caption: H2AX mediates myocardial ischemia/reperfusion injury by regulating P53 and JNK signaling pathways
Paper: Inhibiting H2AX Can Ameliorate Myocardial Ischemia/Reperfusion Injury by Regulating P53/JNK Signaling Pathway. Ziyang Yu, et al. Cardiol Res Pract. 2024;2024(NA). PMC11387088, F5
Pathway figure: Inhibiting H2AX Can Ameliorate Myocardial Ischemia/Reperfusion Injury by Regulating P53/JNK Signaling Pathway
